Reaction: H2O + NADP+ + Aldophosphamide <-> H+ + NADPH + 3-[Amino-[bis(2-chloroethyl)amino]phosphoryl]oxypropanoate (SABIO-RK)
MetaNetX Reaction: MNXR129530